Protein: GBA1 (glucosylceramidase beta 1)
Species: Homo sapiens
Database: PhosphoSitePlus regulatory sites
Protein type: EC 3.2.1.45; Glycan Metabolism - other glycan degradation; Hydrolase; Lipid Metabolism - sphingolipid
UniProt: P04062

Modified sites with a known effect (1):
- K332 ubiquitylation: LLLPHWAkVVLTDPE | function: protein degradation | note: K332R mutant has normal GBA activity;  GBA impairment, a major cause in PD; premature degradation, and subsequent accumulation of alpha-synuclein | PMID 34644545
